Subunit: PPP1R12A
Organism: Homo sapiens

Complexes listed under this subunit:
1. PPP1R12A x2 [PDB; PDB:5huz]
2. MRIP-MBS complex: PPP1R12A, MPRIP [CORUM, Compleat; PMID 14506264]
3. HT_DM_Cluster231: PPP1R12A, PPP1R12B, EPHX1, PPP1R27, PPP1R12C, LDAH [Compleat; PMID 22036573]